# GlvR regulon

Organism: Staphylococcus capitis SK14
Source: RegPrecise 3
Regulator type: Transcription factor
Regulation mode: activator
Size: 1 genes in 1 operons
Method: comparative genomics reconstruction; positions are relative to the first gene's start codon

Regulated operons:
Operon glvC
  Site: TGAAAAAATTTCCGTTCAATGAAAA at -190 (score 7.3)
  glvC (STACA0001_1166): maltose-specific PTS system, IIBC component

Biological process: Maltose utilization
Effector: Maltose-6-phosphate
Regulator family: RpiR
Regulator locus tag: STACA0001_1165
Regulog: GlvR - Staphylococcaceae
